Organism: Pseudotsuga menziesii (Douglas-fir) (Abies menziesii)

Sub-pathway: L-arginine from L-ornithine and carbamoyl phosphate
Step 2 of 3: Argininosuccinate synthase, chloroplastic, UniProt P85910, EC 6.3.4.5
  L-citrulline + L-aspartate + ATP = 2-(N(omega)-L-arginino)succinate + AMP + diphosphate + H(+) [RHEA:10932]
  Location: Plastid, chloroplast
  Evidence for the pathway: by similarity

Pathway: L-arginine biosynthesis (amino-acid biosynthesis) in Pseudotsuga menziesii (Douglas-fir) (Abies menziesii).
